Reaction: isoniazid:hydrogen-peroxide oxidoreductase
KEGG reaction R11906

## Equation
Isoniazid + Hydrogen peroxide <=> Isonicotinoyl radical + Diimine + 2 H2O

## Compounds
H2O (C00001, H2O)
Hydrogen peroxide (C00027, H2O2)
Diimine (C05360, N2H2)
Isoniazid (C07054, C6H7N3O)
Isonicotinoyl radical (C21754, C6H4NO)

## Pathways
Drug metabolism - other enzymes (map00983)

## Enzymes
catalase-peroxidase (EC 1.11.1.21)
myeloperoxidase (EC 1.11.2.2)

## Orthologs
catalase-peroxidase (katG, K03782): E. coli katG
myeloperoxidase (MPO, K10789): human MPO
